PHF7 (Homo sapiens): relations recorded in Comparative Toxicogenomics Database
This database curates links between chemicals and genes. Its gene-to-gene pairs are inferred by rule, often only because both genes are linked to the same chemical, so the cited papers may not show a direct effect.

PHF7 is affected by 2-palmitoylglycerol [PMID 37199045]; CGP 52608 [PMID 28238834]; N(alpha)-methyl-L-tryptophan [PMID 31054353]; Resveratrol [PMID 23557933]; aflatoxin B1 [PMID 27153756]; cisplatin [PMID 27392435]; ketoconazole [PMID 36621641]; nickel atom [PMID 24768652, 25583101]; paracetamol [PMID 22230336, 33387578]; pentanal [PMID 26079696]; sodium arsenite [PMID 21457566, 22714537, 34032870]; zinc sulfate [PMID 12756304].
PHF7 is in a complex with RORA.